Acetyl-CoA acetyltransferase, cytosolic (ACAT2, UniProt Q9BWD1)

Organism: Homo sapiens
EC: 2.3.1.9

Reactions catalysed
2 Acetyl-CoA <=> Acetoacetyl-CoA + Coenzyme A